Pathway: CDP-diacylglycerol biosynthesis
Organism: Escherichia coli O8 (strain IAI1)

Class: Phospholipid metabolism

Sub-pathway: CDP-diacylglycerol from sn-glycerol 3-phosphate
Step 1 of 3: Glycerol-3-phosphate acyltransferase, gene plsB (ECIAI1_4271), UniProt B7M7V4, EC 2.3.1.15
  sn-glycerol 3-phosphate + an acyl-CoA = a 1-acyl-sn-glycero-3-phosphate + CoA [RHEA:15325]
  Location: Cell inner membrane; Peripheral membrane protein; Cytoplasmic side
  Evidence for the pathway: by sequence model
